Dias2019 - GSM model of S. pneumoniae R6 (BioModels BIOMD0000001090): Riboflavin metabolism
Organism: Streptococcus pneumoniae R6
5 reactions and 4 genes.

reaction | equation | compartment | EC | gene rule | PMID
R07281_C3_cytop: D-Ribulose5-phosphate=>L-3,4-Dihydroxybutan-2-one4-phosphate+Formate | D-Ribulose 5-phosphate -> Formate + L-3,4-Dihydroxybutan-2-one 4-phosphate | cytoplasmic | 4.1.99.12 | ribA [spr0162] | -
R04457_C3_cytop: 5-Amino-6-(1-D-ribitylamino)uracil+L-3,4-Dihydroxybutan-2-one4-phosphate=>6,7-Dimethyl-8-(D-ribityl)lumazine+2H2O+Orthophosphate | L-3,4-Dihydroxybutan-2-one 4-phosphate + 5-Amino-6-(1-D-ribitylamino)uracil -> 2 H2O + 6,7-Dimethyl-8-(D-ribityl)lumazine + Orthophosphate | cytoplasmic | 2.5.1.78 | ribH [spr0161] | -
R00066_C3_cytop: 26,7-Dimethyl-8-(D-ribityl)lumazine=>Riboflavin+5-Amino-6-(1-D-ribitylamino)uracil | 2 6,7-Dimethyl-8-(D-ribityl)lumazine -> Riboflavin + 5-Amino-6-(1-D-ribitylamino)uracil | cytoplasmic | 2.5.1.9 | ribC [spr0163] | -
R00549_C3_cytop: ATP+Riboflavin=>ADP+FMN | ATP + Riboflavin -> ADP + FMN | cytoplasmic | 2.7.1.26 | mreA [spr1017] | -
R00161_C3_cytop: ATP+FMN=>Diphosphate+FAD | ATP + FMN -> FAD + Diphosphate | cytoplasmic | 2.7.7.2 | mreA [spr1017] | -